Pathway figure: Animal and plant cells
Paper: Receptors and Signaling Pathways for Recognition of Bacteria in Livestock and Crops: Prospects for Beneficial Microbes in Healthy Growth Strategies. Julio Villena, et al. Front Immunol. 2018;9:2223. PMC6170637, Figure 3
Text mining of the figure suggests these Homo sapiens genes: TLR4, MAL, WNK3, RAN, TH

Caption: Comparison of the extracellular pattern recognition receptors and signaling pathways involved in the recognition of pathogenic microorganisms by animal and plant cells. Recognition and signaling pathway mediated by animal Toll-like receptor (TLR)-4 and TLR5 and plant receptors XA21 and FLS2 are shown as examples of extracellular microbial recognition. Toll/interleukin-1 receptor (TIR), myeloid differentiation primary response 88 (MyD88), TNF receptor associated factor (TRAF), interleukin-1 receptor-associated kinase (IRAK), mitogen-activated protein kinase (MAPK), mitogen-activated protein kinase (MKK), nuclear factor kappa B (NF-kB), tumor necrosis factor alpha (TNF-α), interleukin (IL), Arabidopsis thaliana receptor kinase FLS2 (FLS2), rice receptor kinase XA21 (XA21), reactive oxygen species (ROS), calcium-dependent protein kinase (CDPK), pathogenesis-related protein (PR).
